Possible Homo sapiens genes, matched automatically to the figure's text: CDK1, APC, CIB2, NET1, CDH1

Caption: (a) A balance between Cdk1 and Cdc14 activities governs mitotic exit in budding yeast. Early in mitosis, Cdk1 activity is at its peak while Cdc14 activity is very low. As cells progress through anaphase, Cdk1 activity drops and Cdc14 activity rises to trigger mitotic exit. This transition is reversible - despite mitotic cyclin degradation - until Sic1 protein accumulates beyond a threshold level [discussed in (b)]. (b) The circuitry controlling an irreversible switch. Early in mitosis, phosphorylation by Cdk1-Clb leads to downregulation of the Cdh1-activated form of the anaphase-promoting complex (APC), the transcription factor Swi5, and the cyclin-dependent kinase (CDK) inhibitor Sic1. As cells enter anaphase, Cdk1 phosphorylates Net1, triggering an initial, partial release of Cdc14 by the Cdc14 early anaphase release (FEAR) pathway (which also requires APC function). Concomitantly, the Cdc20-bound form of the APC (which is positively regulated by CDK activity) ubiquitylates mitotic cyclins to target them for degradation. Later in anaphase, the remaining Cdc14 is released due to activation of the mitotic exit network (MEN) pathway, allowing for more extensive dephosphorylation of mitotic phosphoproteins. Unphosphorylated Swi5 can trigger transcription and accumulation of Sic1, which is now able to evade phosphorylation-directed ubiquitinylation and degradation, leading to further Cdk1 inhibition. Activation of APC-Cdh1 leads to further destruction of mitotic cyclins as cells complete exit from mitosis. It is through this system of feedback loops that irreversibility of mitotic exit is ensured.
Paper: A virtual cycle: theory and experiment converge on the exit from mitosis. Karl A Merrick, et al. F1000 Biol Rep. 2010;2:33. PMC2950025, F1
Pathway figure: Models of mitotic exit in yeast
